Cdk9 (MGI:MGI:1328368)
GO-CAM causal activity model. Organism: Mus musculus.

Annotated activities:
- Cdk9 has DNA binding [sequence orthology: PMID 16109376]
- Cdk9 has RNA polymerase II CTD heptapeptide repeat kinase activity [mutant phenotype: PMID 22509028]
- Cdk9 has RNA polymerase II cis-regulatory region sequence-specific DNA binding [direct assay: PMID 21245044]
- Cdk9 has chromatin binding [direct assay: PMID 23154982]
- Cdk9 acts causally upstream of or within protein phosphorylation [sequence orthology: PMID 16109376]
- Cdk9 has protein binding; input Ikzf1 [physical interaction: PMID 21245044]
- Cdk9 has protein binding; input Brd4 [physical interaction: PMID 23154982]
- Cdk9 has protein binding; input Irf1 [physical interaction: PMID 23154982]
- Cdk9 has protein binding; input Per2 [physical interaction: PMID 22767893]
- Cdk9 has protein binding; input Gata1 [physical interaction: PMID 21245044]
- Cdk9 has protein kinase binding [direct assay: PMID 22547058]
- Cdk9 has snRNA binding [direct assay: PMID 16109376]
Other statements:
- Cdk9 (located in nucleus (part of liver)) [direct assay: PMID 22767893]
- Cdk9 (located in nucleus) [direct assay: PMID 16109376]
- Cdk9 (part of cyclin/CDK positive transcription elongation factor complex) [direct assay: PMID 23752591]